Caption: VEGF activation and signaling pathway. The VEGF protein family includes VEGF-A, -B, -C, -D, and -E. VEGF-A binds to VEGFR1 homo-, VEGFR2 homo- and VEGFR1/R2 hetero-dimers, VEGF-B binds to VEGFR1 homodimers, VEGF-C and -D bind to VEGFR3 homodimers and VEGF-E binds to VEGFR2 homodimers.
Paper: Anti-Angiogenic Therapy in ALK Rearranged Non-Small Cell Lung Cancer (NSCLC). Aaron C. Tan, et al. Int J Mol Sci. 2022 Aug;23(16):8863. PMC9407780, F1
Pathway figure: Anti-Angiogenic Therapy in ALK Rearranged Non-Small Cell Lung Cancer (NSCLC)
